Organisms with evidence: Escherichia coli str. K-12 substr. MG1655, Mycobacterium tuberculosis H37Rv, Arabidopsis thaliana, Homo sapiens, Streptococcus pneumoniae, Brassica napus, Vibrio cholerae, Enterococcus faecalis, Aerococcus viridans
Source: MetaCyc

Reaction steps:
1. an acetoacetyl-[acp] + NADPH + H+ => a (3R)-3-hydroxybutanoyl-[acp] + NADP+ (EC 1.1.1.100)
   enzyme: acetoacetyl-[acp] reductase [Escherichia coli], encoded by fabG (b1093); inhibited by trans-5-O-caffeoyl-D-quinate, Ca2+, Mg2+, (-)-epigallocatechin-3-O-gallate; located in cytosol
   enzyme: acetoacyl-[acp] reductase [Mycobacterium tuberculosis], encoded by fas (P95029)
   enzyme: acetoacetyl-[acyl-carrier-protein]:NADPH+ oxidoreductase [Arabidopsis thaliana], encoded by AT1G24360 (At1g24360); located in chloroplast stroma
   enzyme: acetoacetyl-[acyl-carrier protein] reductase [Homo sapiens], encoded by CBR4 (Q8N4T8) + HSD17B8 (Q92506); located in mitochondrial lumen, mitochondrion
2. a (3R)-3-hydroxybutanoyl-[acp] => H2O + a (2E)-but-2-enoyl-[acp] (EC 4.2.1.59)
   enzyme: (3R)-3-hydroxybutanoyl-[acyl-carrier protein] dehydratase [Escherichia coli], encoded by fabZ (b0180); located in cytosol
   enzyme: (3R)-3-hydroxybutanoyl-[acp] dehydratase [Homo sapiens], encoded by HTD2 (P86397); located in mitochondrion, nucleolus
   enzyme: (R)-3-hydroxybutanoyl-[acyl-carrier protein] hydro-lyase [Mycobacterium tuberculosis], encoded by fas (P95029)
3. a (2E)-but-2-enoyl-[acp] + NADH + H+ => a butanoyl-[acp] + NAD+ (EC 1.3.1.9)
   enzyme: crotonyl-[acyl-carrier-protein] reductase (NADH) [Streptococcus pneumoniae], encoded by fabK (Q9FBC5); cofactors: FMN; activated by ammonium
   enzyme: crotonyl-[acyl-carrier-protein] reductase [Escherichia coli], encoded by fabI (b1288); inhibited by palmitoyl-CoA; located in cytosol
   enzyme: crotonyl-[acp] reductase [Brassica napus], encoded by enrA1 (Q93X66)
   enzyme: crotonyl-[acyl-carrier-protein] reductase (NADH) [Vibrio cholerae], encoded by fabV (B1P0R8)
   enzyme: crotonyl-[acp] reductase [Mycobacterium tuberculosis], encoded by fas (P95029)
4. a butanoyl-[acp] + a malonyl-[acp] + H+ => a 3-oxohexanoyl-[acp] + CO2 + a soluble [acyl-carrier protein] (EC 2.3.1.179, 2.3.1.41)
   enzyme: β-ketohexanoyl-[acp] synthase [Escherichia coli], encoded by fabB (b2323); located in cytosol
   enzyme: butyryl-[acp]:malonyl-[acyl-carrier protein] C-acyltransferase (decarboxylating) [Arabidopsis thaliana], encoded by KASI (At5g46290)
   enzyme: 3-oxo-hexanoyl-[acyl-carrier protein] synthase [Mycobacterium tuberculosis], encoded by fas (P95029)
5. a 3-oxohexanoyl-[acp] + NADPH + H+ => a (3R)-3-hydroxyhexanoyl-[acp] + NADP+ (EC 1.1.1.100)
   enzyme: 3-oxotehexanoyl-[acyl-carrier protein] reductase [Homo sapiens], encoded by CBR4 (Q8N4T8) + HSD17B8 (Q92506); located in mitochondrial lumen, mitochondrion
   enzyme: (R)-3-hydroxyhexanoyl-[acp] reductase [Mycobacterium tuberculosis], encoded by fas (P95029)
   enzyme: (R)-3-hydroxyhexanoyl-[acyl-carrier-protein]:NADP+ oxidoreductase [Arabidopsis thaliana], encoded by AT1G24360 (At1g24360); located in chloroplast stroma
6. a (3R)-3-hydroxyhexanoyl-[acp] => a (2E)-hex-2-enoyl-[acp] + H2O (EC 4.2.1.59)
   enzyme: (3R)-3-hydroxyhexanoyl-[acp] dehydratase [Homo sapiens], encoded by HTD2 (P86397); located in mitochondrion, nucleolus
   enzyme: (R)3-hydroxyhexanoyl-[acp]-[acyl-carrier protein]hydro-lyase (trans-hex-2-enoyl-[acyl-carrier-protein]-forming), gene not recorded (protein 3-hydroxyacyl-ACP dehydrase monomer)
   enzyme: (3R)-3-hydroxyhexanoyl-[acyl-carrier protein] dehydratase [Escherichia coli], encoded by fabZ (b0180); located in cytosol
   enzyme: (R)-3-hydroxyhexanoyl-[acp] dehydratase [Mycobacterium tuberculosis], encoded by fas (P95029)
7. a (2E)-hex-2-enoyl-[acp] + NADH + H+ => a hexanoyl-[acp] + NAD+ (EC 1.3.1.9)
   enzyme: hexanoyl-[acp] reductase [Mycobacterium tuberculosis], encoded by fas (P95029)
   enzyme: hexanoyl-[acp] reductase [Brassica napus], encoded by enrA1 (Q93X66)
   enzyme: hexanoyl-[acyl-carrier-protein] reductase [Escherichia coli], encoded by fabI (b1288); located in cytosol
8. a hexanoyl-[acp] + a malonyl-[acp] + H+ => a 3-oxooctanoyl-[acp] + CO2 + a soluble [acyl-carrier protein] (EC 2.3.1.179, 2.3.1.41)
   enzyme: hexanoyl-[acp]:malonyl-[acyl-carrier protein] C-acyltransferase (decarboxylating) [Arabidopsis thaliana], encoded by KASI (At5g46290)
   enzyme: β-ketooctanoyl-[acp] synthase [Escherichia coli], encoded by fabB (b2323); located in cytosol
   enzyme: 3-oxo-octanoyl-[acyl-carrier protein] synthase [Mycobacterium tuberculosis], encoded by fas (P95029)
9. a 3-oxooctanoyl-[acp] + NADPH + H+ => a (3R)-3-hydroxyoctanoyl-[acp] + NADP+ (EC 1.1.1.100)
   enzyme: (R)-3-hydroxyoctanoyl-[acp] reductase [Mycobacterium tuberculosis], encoded by fas (P95029)
   enzyme: (R)-3-hydroxyoctanoyl-[acyl-carrier-protein]:NADP+ oxidoreductase [Arabidopsis thaliana], encoded by AT1G24360 (At1g24360); located in chloroplast stroma
   enzyme: 3-oxooctanoyl-[acyl-carrier protein] reductase [Homo sapiens], encoded by CBR4 (Q8N4T8) + HSD17B8 (Q92506); located in mitochondrial lumen, mitochondrion
10. a (3R)-3-hydroxyoctanoyl-[acp] => a (2E)-oct-2-enoyl-[acp] + H2O (EC 4.2.1.59)
   enzyme: (3R)-3-hydroxyoctanoyl-[acyl-carrier protein] dehydratase [Escherichia coli], encoded by fabZ (b0180); located in cytosol
   enzyme: (3R)-3-hydroxyoctanoyl-[acp] dehydratase [Homo sapiens], encoded by HTD2 (P86397); located in mitochondrion, nucleolus
   enzyme: 3-hydroxyoctanoyl-[acp] dehydratase [Mycobacterium tuberculosis], encoded by fas (P95029)
   enzyme: (R)3-hydroxyoctanoyl-[acp]-[acyl-carrier protein]hydro-lyase (trans-oct-2-enoyl-[acyl-carrier-protein]-forming), gene not recorded (protein 3-hydroxyacyl-ACP dehydrase monomer)
11. a (2E)-oct-2-enoyl-[acp] + NADH + H+ => an octanoyl-[acp] + NAD+ (EC 1.3.1.9)
   enzyme: octanoyl-[acp] reductase [Brassica napus], encoded by enrA1 (Q93X66)
   enzyme: octanoyl-[acp] reductase [Mycobacterium tuberculosis], encoded by fas (P95029)
   enzyme: octanoyl-[acyl-carrier-protein] reductase [Escherichia coli], encoded by fabI (b1288); inhibited by (-)-epigallocatechin-3-O-gallate (competitive); located in cytosol
12. an octanoyl-[acp] + a malonyl-[acp] + H+ => a 3-oxodecanoyl-[acp] + CO2 + a soluble [acyl-carrier protein] (EC 2.3.1.179, 2.3.1.41)
   enzyme: β-ketodecanoyl-[acp] synthase [Escherichia coli], encoded by fabB (b2323); located in cytosol
   enzyme: octanoyl-[acp]:malonyl-[acyl-carrier protein] C-acyltransferase (decarboxylating) [Arabidopsis thaliana], encoded by KASI (At5g46290)
   enzyme: 3-oxo-decanoyl-[acyl-carrier protein] synthase [Mycobacterium tuberculosis], encoded by fas (P95029)
13. a 3-oxodecanoyl-[acp] + NADPH + H+ => a (3R)-3-hydroxydecanoyl-[acp] + NADP+ (EC 1.1.1.100)
   enzyme: 3-oxodecanoyl-[acyl-carrier protein] reductase [Homo sapiens], encoded by CBR4 (Q8N4T8) + HSD17B8 (Q92506); located in mitochondrial lumen, mitochondrion
   enzyme: (R)-3-hydroxydecanoyl-[acp] reductase [Mycobacterium tuberculosis], encoded by fas (P95029)
   enzyme: (R)-3-hydroxydecanoyl-[acyl-carrier-protein]:NADP+ oxidoreductase [Arabidopsis thaliana], encoded by AT1G24360 (At1g24360); located in chloroplast stroma
14. a (3R)-3-hydroxydecanoyl-[acp] => a (2E)-dec-2-enoyl-[acp] + H2O (EC 4.2.1.59)
   enzyme: (R)-3-hydroxydecanoyl-[acp] dehydratase [Mycobacterium tuberculosis], encoded by fas (P95029)
   enzyme: (3R)-3-hydroxydecanoyl-[acyl-carrier protein] dehydratase [Escherichia coli], encoded by fabZ (b0180); located in cytosol
   enzyme: 3-hydroxydecanoyl-[acp] dehydrase [Escherichia coli], encoded by fabA (b0954); located in cytosol
   enzyme: (3R)-3-hydroxydecanoyl-[acp] dehydratase [Homo sapiens], encoded by HTD2 (P86397); located in mitochondrion, nucleolus
   enzyme: (3R)-3-hydroxydecanoyl-[acp] dehydratase [Enterococcus faecalis], encoded by fabN (EF_0284)
15. a (2E)-dec-2-enoyl-[acp] + NADH + H+ => a decanoyl-[acp] + NAD+ (EC 1.3.1.9)
   enzyme: decanoyl-[acyl-carrier-protein] reductase [Escherichia coli], encoded by fabI (b1288); located in cytosol
   enzyme: decanoyl-[acp] reductase [Mycobacterium tuberculosis], encoded by fas (P95029)
   enzyme: decanoyl-[acp] reductase [Brassica napus], encoded by enrA1 (Q93X66)
16. a decanoyl-[acp] + a malonyl-[acp] + H+ => a 3-oxododecanoyl-[acp] + CO2 + a soluble [acyl-carrier protein] (EC 2.3.1.179, 2.3.1.41)
   enzyme: β-ketododecanoyl-[acp] synthase [Escherichia coli], encoded by fabB (b2323); located in cytosol
   enzyme: decanoyl-[acp]:malonyl-[acyl-carrier protein] C-acyltransferase (decarboxylating) [Arabidopsis thaliana], encoded by KASI (At5g46290)
   enzyme: 3-oxo-dodecanoyl-[acyl-carrier protein] synthase [Mycobacterium tuberculosis], encoded by fas (P95029)
17. a 3-oxododecanoyl-[acp] + NADPH + H+ => a (3R)-3-hydroxydodecanoyl-[acp] + NADP+ (EC 1.1.1.100)
   enzyme: (R)-3-hydroxydodecanoyl-[acp] reductase [Mycobacterium tuberculosis], encoded by fas (P95029)
   enzyme: (R)-3-hydroxydodecanoyl-[acyl-carrier-protein]:NADP+ oxidoreductase [Arabidopsis thaliana], encoded by AT1G24360 (At1g24360); located in chloroplast stroma
   enzyme: 3-oxododecanoyl-[acyl-carrier protein] reductase [Homo sapiens], encoded by CBR4 (Q8N4T8) + HSD17B8 (Q92506); located in mitochondrial lumen, mitochondrion
18. a (3R)-3-hydroxydodecanoyl-[acp] => a (2E)-dodec-2-enoyl-[acp] + H2O (EC 4.2.1.59)
   enzyme: (R)-3-hydroxydodecanoyl-[acp] dehydratase [Mycobacterium tuberculosis], encoded by fas (P95029)
   enzyme: (3R)-3-hydroxydodecanoyl-[acyl-carrier protein] dehydratase [Escherichia coli], encoded by fabZ (b0180); located in cytosol
   enzyme: (3R)-3-hydroxydodecanoyl dehydratase [Aerococcus viridans], encoded by fabQ (D4YGY2)
   enzyme: (3R)-3-hydroxydodecanoyl-[acp] dehydratase [Homo sapiens], encoded by HTD2 (P86397); located in mitochondrion, nucleolus
   enzyme: (R)3-hydroxydodecanoyl-[acp]-[acyl-carrier protein]hydro-lyase (trans-dodeca-2-enoyl-[acyl-carrier-protein]-forming), gene not recorded (protein 3-hydroxyacyl-ACP dehydrase monomer)
19. a (2E)-dodec-2-enoyl-[acp] + NADH + H+ => a dodecanoyl-[acp] + NAD+ (EC 1.3.1.9)
   enzyme: dodecanoyl-[acp] reductase [Mycobacterium tuberculosis], encoded by fas (P95029)
   enzyme: dodeconyl-[acp] reductase [Brassica napus], encoded by enrA1 (Q93X66)
   enzyme: dodecanoyl-[acyl-carrier-protein] reductase [Escherichia coli], encoded by fabI (b1288); located in cytosol
20. a dodecanoyl-[acp] + a malonyl-[acp] + H+ => a 3-oxotetradecanoyl-[acp] + CO2 + a soluble [acyl-carrier protein] (EC 2.3.1.41, 2.3.1.179)
   enzyme: a dodecanoyl-[acp]:malonyl-[acyl-carrier protein] C-acyltransferase (decarboxylating) [Arabidopsis thaliana], encoded by KASI (At5g46290)
   enzyme: β-ketomeristoyl-[acp] synthase [Escherichia coli], encoded by fabB (b2323); located in cytosol
   enzyme: a dodecanoyl-[acp]:malonyl-[acyl-carrier protein] C-acyltransferase (decarboxylating) [Mycobacterium tuberculosis], encoded by fas (P95029)
21. a 3-oxotetradecanoyl-[acp] + NADPH + H+ => a (3R)-3-hydroxytetradecanoyl-[acp] + NADP+ (EC 1.1.1.100)
   enzyme: (R)-3-hydroxymyristoyl-[acp] reductase [Mycobacterium tuberculosis], encoded by fas (P95029)
   enzyme: (R)-3-hydroxymyristoyl-[acyl-carrier-protein]:NADP+ oxidoreductase [Arabidopsis thaliana], encoded by AT1G24360 (At1g24360); located in chloroplast stroma
   enzyme: 3-oxotetradecanoyl-[acyl-carrier protein] reductase [Homo sapiens], encoded by CBR4 (Q8N4T8) + HSD17B8 (Q92506); located in mitochondrial lumen, mitochondrion
22. a (3R)-3-hydroxytetradecanoyl-[acp] => a (2E)-tetradec-2-enoyl-[acp] + H2O (EC 4.2.1.59)
   enzyme: (R)3-hydroxymyristoyl-[acp]-[acyl-carrier protein]hydro-lyase (trans-tetradeca-2-enoyl-[acyl-carrier-protein]-forming), gene not recorded (protein 3-hydroxyacyl-ACP dehydrase monomer)
   enzyme: (3R)-3-hydroxytetradecanoyl-[acp] dehydratase [Homo sapiens], encoded by HTD2 (P86397); located in mitochondrion, nucleolus
   enzyme: (R)-3-hydroxymyristoyl-[acp] dehydratase [Mycobacterium tuberculosis], encoded by fas (P95029)
   enzyme: (3R)-3-hydroxymyristoyl-[acyl-carrier protein] dehydratase [Escherichia coli], encoded by fabZ (b0180); located in cytosol
23. a (2E)-tetradec-2-enoyl-[acp] + NADH + H+ => a myristoyl-[acp] + NAD+ (EC 1.3.1.9)
   enzyme: myristoyl-[acp] reductase [Brassica napus], encoded by enrA1 (Q93X66)
   enzyme: myristoyl-[acyl-carrier-protein] reductase [Escherichia coli], encoded by fabI (b1288); located in cytosol
   enzyme: myristoyl-[acp] reductase [Mycobacterium tuberculosis], encoded by fas (P95029)
24. a myristoyl-[acp] + a malonyl-[acp] + H+ => a 3-oxohexadecanoyl-[acp] + CO2 + a soluble [acyl-carrier protein] (EC 2.3.1.179, 2.3.1.41)
   enzyme: β-ketopalmityl-[acp] synthase [Escherichia coli], encoded by fabB (b2323); located in cytosol
   enzyme: myristoyl-[acyl-carrier protein]:malonyl-[acyl-carrier protein] C-acyltransferase (decarboxylating) [Arabidopsis thaliana], encoded by KASI (At5g46290)
   enzyme: 3-oxo-palmitoyl-[acyl-carrier protein] synthase [Mycobacterium tuberculosis], encoded by fas (P95029)
25. a 3-oxohexadecanoyl-[acp] + NADPH + H+ => a (3R)-3-hydroxyhexadecanoyl-[acp] + NADP+ (EC 1.1.1.100)
   enzyme: (R)-3-hydroxypalmitoyl-[acyl-carrier-protein]:NADP+ oxidoreductase [Arabidopsis thaliana], encoded by AT1G24360 (At1g24360); located in chloroplast stroma
   enzyme: (R)-3-hydroxypalmitoyl-[acp] reductase [Mycobacterium tuberculosis], encoded by fas (P95029)
26. a (3R)-3-hydroxyhexadecanoyl-[acp] => H2O + a (2E)-hexadec-2-enoyl-[acp] (EC 4.2.1.59)
   enzyme: 3-hydroxypalmitoyl-[acp] dehydratase [Mycobacterium tuberculosis], encoded by fas (P95029)
   enzyme: (3R)-3-hydroxypalmitoyl-[acyl-carrier protein] dehydratase [Escherichia coli], encoded by fabZ (b0180); located in cytosol
27. a (2E)-hexadec-2-enoyl-[acp] + NADH + H+ => a palmitoyl-[acp] + NAD+ (EC 1.3.1.9)
   enzyme: palmitoyl-[acp] reductase [Brassica napus], encoded by enrA1 (Q93X66)
   enzyme: palmitoyl-[acp] reductase [Mycobacterium tuberculosis], encoded by fas (P95029)
   enzyme: palmitoyl-[acyl-carrier-protein] reductase [Escherichia coli], encoded by fabI (b1288); located in cytosol
28. a palmitoyl-[acp] + H2O => palmitate + a soluble [acyl-carrier protein] + H+ (EC 3.1.2.14)
   enzyme: acyl-[acp] thioesterase (fatty acyl-[acyl-carrier-protein] hydrolase FatB), gene not recorded
29. palmitate + coenzyme A + ATP => palmitoyl-CoA + diphosphate + AMP (EC 6.2.1.3)
   enzyme: palmitate:CoA ligase (AMP-forming) [Homo sapiens], encoded by ACSL1 (P33121)
   enzyme: palmitate-CoA ligase [Homo sapiens], encoded by SLC27A2 (O14975); located in peroxisomal membrane, endoplasmic reticulum, peroxisomal lumen
30. a dodecanoyl-[acp] + H2O => a soluble [acyl-carrier protein] + laurate + H+ (EC 3.1.2.21)
   enzyme: acyl-[acp] thioesterase (fatty acyl-[acyl-carrier-protein] hydrolase FatB), gene not recorded
   follows step 19
31. laurate + coenzyme A + ATP => lauroyl-CoA + diphosphate + AMP (EC 6.2.1.2, 6.2.1.3)
   enzyme: fatty acyl-CoA synthetase (long-chain-fatty-acid-CoA ligase), gene not recorded

Genes (18): fabG, fas, AT1G24360, CBR4, HSD17B8, fabZ, HTD2, fabK, fabI, enrA1, fabV, fabB, KASI, fabA, fabN, fabQ, ACSL1, SLC27A2

Pathway name: palmitate biosynthesis II (type II fatty acid synthase)

Identifier: PWY-5971
Synonyms: palmitate biosynthesis II (bacteria and plant cytoplasm)
Pathway class: Palmitate Biosynthesis
Part of: superpathway of fatty acid biosynthesis II (plant); superpathway of fatty acids biosynthesis (E. coli)
Linked pathways: an acetoacetyl-[acp] -> fatty acid biosynthesis initiation (type II); an octanoyl-[acp] -> lipoate biosynthesis and incorporation I; a (2E)-dec-2-enoyl-[acp] -> (5Z)-dodecenoate biosynthesis I; a (3R)-3-hydroxytetradecanoyl-[acp] -> lipid IVA biosynthesis (E. coli)
Expected taxonomic range: Viridiplantae; Bacteria
Key reactions: crotonyl-[acp] reductase
